Published model iRS1597: Aminobenzoate degradation
Organism: Arabidopsis thaliana
11 reactions and 78 genes.
The model file names no subsystems; reactions are grouped by the subsystem or pathway that their identifiers have in BiGG, VMH, KEGG or MetaCyc, so a group may be only a fragment of its pathway.

reaction | equation | compartment | EC | gene rule | PMID
4-Nitrophenyl phosphate phosphohydrolase | H2O + 4-Nitrophenyl phosphate => Orthophosphate + H+ + 4-Nitrophenol | cytoplasm | - | - | -
R05258_c | H2O + NADP+ + Nitrite + p-Benzoquinone <=> NADPH + Oxygen + H+ + 4-Nitrophenol | cytoplasm | - | YUC3 [AT1G04610] | -
R05265_c | Oxygen + 2 H+ + 4-Nitrocatechol => H2O + Nitrite + Benzene-1,2,4-triol | cytoplasm | - | (CYP78A8 [AT1G01190] or CYP86A4 [AT1G01600] or CYP77B1 [AT1G11600] or CYP71A18 [AT1G11610] or CYP71B28 [AT1G13090] or CYP71B29 [AT1G13100] or CYP78A5 [AT1G13710] or CYP71A12 [AT2G30750] or CYP90D1 [AT3G13730] or CYP71B16 [AT3G26150] or CYP71B17 [AT3G26160] or CYP71B19 [AT3G26170] or CYP71B21 [AT3G26190] or CYP71B22 [AT3G26200] or CYP71B23 [AT3G26210] or CYP71B3 [AT3G26220] or CYP71B24 [AT3G26230] or CYP71B25 [AT3G26270] or CYP71B4 [AT3G26280] or CYP71B26 [AT3G26290] or CYP71B34 [AT3G26300] or CYP71B35 [AT3G26310] or CYP71B36 [AT3G26320] or PAD3 [AT3G26830] or BR6OX2 [AT3G30180] or CYP71B38 [AT3G44250] or CYP76G1 [AT3G52970] or CYP71B5 [AT3G53280] or CYP71B30P [AT3G53290] or CYP71B31 [AT3G53300] or CYP94D2 [AT3G56630] or CYP71A19 [AT4G13290] or CYP71A20 [AT4G13310] or CYP705A2 [AT4G15350] or CYP705A3 [AT4G15360] or CYP82C4 [AT4G31940] or CYP81H1 [AT4G37310] or CYP81D5 [AT4G37320] or CYP81D4 [AT4G37330] or CYP81D3 [AT4G37340] or CYP81D2 [AT4G37360] or CYP81D8 [AT4G37370] or CYP81F3 [AT4G37400] or CYP81F4 [AT4G37410] or CYP91A2 [AT4G37430] or CYP77A9 [AT5G04630] or CYP77A4 [AT5G04660] or CPD [AT5G05690] or CYP78A7 [AT5G09970] or CYP86B1 [AT5G23190] or CYP71A15 [AT5G24950] or CYP71A14 [AT5G24960] or CYP71B11 [AT5G25120] or CYP71B12 [AT5G25130] or CYP71B13 [AT5G25140] or CYP71B14 [AT5G25180] or CYP81D1 [AT5G36220] or BR6OX1 [AT5G38970] or CYP71A16 [AT5G42590] or CYP96A4 [AT5G52320] or CYP81F2 [AT5G57220] or CYP71B10 [AT5G57260] or CYP86A1 [AT5G58860]) or LYC [AT3G10230] or BT2 [AT3G48360] or DES-1-LIKE [AT4G04930] or FAH1 [AT4G36220] or ROT3 [AT4G36380] or CYP84A4 [AT5G04330] or BR6OX1 [AT5G38970] or LUT2 [AT5G57030] | -
Nitrile aminohydrolase | 2 H2O + Benzonitrile => NH3 + Benzoate | cytoplasm | - | NIT2 [AT3G44300] or NIT3 [AT3G44320] or NIT4 [AT5G22300] | -
Phenylphosphate synthase | Orthophosphate + AMP + 3 H+ + Phenolic phosphate => H2O + ATP + Phenol | cytoplasm | - | - | -
R06854_c | H2O + p-Benzoquinone => 2-Hydroxy-1,4-benzoquinone | cytoplasm | - | AT1G18270 or (AT3G03330 and IBR1 [AT4G05530]) | -
R06853_c | 2-Hydroxy-1,4-benzoquinone => Benzene-1,2,4-triol | cytoplasm | - | AT1G18270 or (AT3G03330 and IBR1 [AT4G05530]) | -
R07697_c | Oxygen + Phenylboronic acid => Phenol + Boric acid | cytoplasm | - | (CYP78A8 [AT1G01190] or CYP86A4 [AT1G01600] or CYP77B1 [AT1G11600] or CYP71A18 [AT1G11610] or CYP71B28 [AT1G13090] or CYP71B29 [AT1G13100] or CYP78A5 [AT1G13710] or CYP71A12 [AT2G30750] or CYP90D1 [AT3G13730] or CYP71B16 [AT3G26150] or CYP71B17 [AT3G26160] or CYP71B19 [AT3G26170] or CYP71B21 [AT3G26190] or CYP71B22 [AT3G26200] or CYP71B23 [AT3G26210] or CYP71B3 [AT3G26220] or CYP71B24 [AT3G26230] or CYP71B25 [AT3G26270] or CYP71B4 [AT3G26280] or CYP71B26 [AT3G26290] or CYP71B34 [AT3G26300] or CYP71B35 [AT3G26310] or CYP71B36 [AT3G26320] or PAD3 [AT3G26830] or BR6OX2 [AT3G30180] or CYP71B38 [AT3G44250] or CYP76G1 [AT3G52970] or CYP71B5 [AT3G53280] or CYP71B30P [AT3G53290] or CYP71B31 [AT3G53300] or CYP94D2 [AT3G56630] or CYP71A19 [AT4G13290] or CYP71A20 [AT4G13310] or CYP705A2 [AT4G15350] or CYP705A3 [AT4G15360] or CYP82C4 [AT4G31940] or CYP81H1 [AT4G37310] or CYP81D5 [AT4G37320] or CYP81D4 [AT4G37330] or CYP81D3 [AT4G37340] or CYP81D2 [AT4G37360] or CYP81D8 [AT4G37370] or CYP81F3 [AT4G37400] or CYP81F4 [AT4G37410] or CYP91A2 [AT4G37430] or CYP77A9 [AT5G04630] or CYP77A4 [AT5G04660] or CPD [AT5G05690] or CYP78A7 [AT5G09970] or CYP86B1 [AT5G23190] or CYP71A15 [AT5G24950] or CYP71A14 [AT5G24960] or CYP71B11 [AT5G25120] or CYP71B12 [AT5G25130] or CYP71B13 [AT5G25140] or CYP71B14 [AT5G25180] or CYP81D1 [AT5G36220] or BR6OX1 [AT5G38970] or CYP71A16 [AT5G42590] or CYP96A4 [AT5G52320] or CYP81F2 [AT5G57220] or CYP71B10 [AT5G57260] or CYP86A1 [AT5G58860]) or LYC [AT3G10230] or BT2 [AT3G48360] or DES-1-LIKE [AT4G04930] or FAH1 [AT4G36220] or ROT3 [AT4G36380] or CYP84A4 [AT5G04330] or BR6OX1 [AT5G38970] or LUT2 [AT5G57030] | -
aniline dioxygenase | Oxygen + Aniline => NH3 + Catechol | cytoplasm | - | (CYP78A8 [AT1G01190] or CYP86A4 [AT1G01600] or CYP77B1 [AT1G11600] or CYP71A18 [AT1G11610] or CYP71B28 [AT1G13090] or CYP71B29 [AT1G13100] or CYP78A5 [AT1G13710] or CYP71A12 [AT2G30750] or CYP90D1 [AT3G13730] or CYP71B16 [AT3G26150] or CYP71B17 [AT3G26160] or CYP71B19 [AT3G26170] or CYP71B21 [AT3G26190] or CYP71B22 [AT3G26200] or CYP71B23 [AT3G26210] or CYP71B3 [AT3G26220] or CYP71B24 [AT3G26230] or CYP71B25 [AT3G26270] or CYP71B4 [AT3G26280] or CYP71B26 [AT3G26290] or CYP71B34 [AT3G26300] or CYP71B35 [AT3G26310] or CYP71B36 [AT3G26320] or PAD3 [AT3G26830] or BR6OX2 [AT3G30180] or CYP71B38 [AT3G44250] or CYP76G1 [AT3G52970] or CYP71B5 [AT3G53280] or CYP71B30P [AT3G53290] or CYP71B31 [AT3G53300] or CYP94D2 [AT3G56630] or CYP71A19 [AT4G13290] or CYP71A20 [AT4G13310] or CYP705A2 [AT4G15350] or CYP705A3 [AT4G15360] or CYP82C4 [AT4G31940] or CYP81H1 [AT4G37310] or CYP81D5 [AT4G37320] or CYP81D4 [AT4G37330] or CYP81D3 [AT4G37340] or CYP81D2 [AT4G37360] or CYP81D8 [AT4G37370] or CYP81F3 [AT4G37400] or CYP81F4 [AT4G37410] or CYP91A2 [AT4G37430] or CYP77A9 [AT5G04630] or CYP77A4 [AT5G04660] or CPD [AT5G05690] or CYP78A7 [AT5G09970] or CYP86B1 [AT5G23190] or CYP71A15 [AT5G24950] or CYP71A14 [AT5G24960] or CYP71B11 [AT5G25120] or CYP71B12 [AT5G25130] or CYP71B13 [AT5G25140] or CYP71B14 [AT5G25180] or CYP81D1 [AT5G36220] or BR6OX1 [AT5G38970] or CYP71A16 [AT5G42590] or CYP96A4 [AT5G52320] or CYP81F2 [AT5G57220] or CYP71B10 [AT5G57260] or CYP86A1 [AT5G58860]) or LYC [AT3G10230] or BT2 [AT3G48360] or DES-1-LIKE [AT4G04930] or FAH1 [AT4G36220] or ROT3 [AT4G36380] or CYP84A4 [AT5G04330] or BR6OX1 [AT5G38970] or LUT2 [AT5G57030] | -
nitrobenzene 1,2-dioxygenase | Oxygen + H+ + Nitrobenzene => Nitrite + Catechol | cytoplasm | - | (CYP78A8 [AT1G01190] or CYP86A4 [AT1G01600] or CYP77B1 [AT1G11600] or CYP71A18 [AT1G11610] or CYP71B28 [AT1G13090] or CYP71B29 [AT1G13100] or CYP78A5 [AT1G13710] or CYP71A12 [AT2G30750] or CYP90D1 [AT3G13730] or CYP71B16 [AT3G26150] or CYP71B17 [AT3G26160] or CYP71B19 [AT3G26170] or CYP71B21 [AT3G26190] or CYP71B22 [AT3G26200] or CYP71B23 [AT3G26210] or CYP71B3 [AT3G26220] or CYP71B24 [AT3G26230] or CYP71B25 [AT3G26270] or CYP71B4 [AT3G26280] or CYP71B26 [AT3G26290] or CYP71B34 [AT3G26300] or CYP71B35 [AT3G26310] or CYP71B36 [AT3G26320] or PAD3 [AT3G26830] or BR6OX2 [AT3G30180] or CYP71B38 [AT3G44250] or CYP76G1 [AT3G52970] or CYP71B5 [AT3G53280] or CYP71B30P [AT3G53290] or CYP71B31 [AT3G53300] or CYP94D2 [AT3G56630] or CYP71A19 [AT4G13290] or CYP71A20 [AT4G13310] or CYP705A2 [AT4G15350] or CYP705A3 [AT4G15360] or CYP82C4 [AT4G31940] or CYP81H1 [AT4G37310] or CYP81D5 [AT4G37320] or CYP81D4 [AT4G37330] or CYP81D3 [AT4G37340] or CYP81D2 [AT4G37360] or CYP81D8 [AT4G37370] or CYP81F3 [AT4G37400] or CYP81F4 [AT4G37410] or CYP91A2 [AT4G37430] or CYP77A9 [AT5G04630] or CYP77A4 [AT5G04660] or CPD [AT5G05690] or CYP78A7 [AT5G09970] or CYP86B1 [AT5G23190] or CYP71A15 [AT5G24950] or CYP71A14 [AT5G24960] or CYP71B11 [AT5G25120] or CYP71B12 [AT5G25130] or CYP71B13 [AT5G25140] or CYP71B14 [AT5G25180] or CYP81D1 [AT5G36220] or BR6OX1 [AT5G38970] or CYP71A16 [AT5G42590] or CYP96A4 [AT5G52320] or CYP81F2 [AT5G57220] or CYP71B10 [AT5G57260] or CYP86A1 [AT5G58860]) or LYC [AT3G10230] or BT2 [AT3G48360] or DES-1-LIKE [AT4G04930] or FAH1 [AT4G36220] or ROT3 [AT4G36380] or CYP84A4 [AT5G04330] or BR6OX1 [AT5G38970] or LUT2 [AT5G57030] | -
R07730_c | o-Hydroxylaminobenzoate <=> 3-Hydroxyanthranilate | cytoplasm | - | RGP1 [AT3G02230] | -